Regulon: THF regulon
Species: Lactobacillus reuteri JCM 1112
Database: RegPrecise 3
Biological process: Folate metabolism
Effector: Tetrahydrofolate
Regulator family: RF01831
Regulog: THF - Lactobacillaceae
Regulator type: RNA regulatory element
Size: 1 genes in 1 operons
Method: comparative genomics reconstruction; positions are relative to the first gene's start codon

Regulated operons:
Operon folT
  Element: TTGGGGTAGGAATCT... at -95 (score 36.6)
  folT (LAR_1766): Substrate-specific component FolT of folate ECF transporter
